Regulator: CDKN1B
Type: protein
Organism: Homo sapiens
Identifier: P46527
Protein name: Cyclin-dependent kinase inhibitor 1B

Targets:
- CDKN1B up-regulates Cell_cycle_block (phenotype) (indirect). PMID 18423396
- CDKN1B down-regulates Cell_cycle_progress (phenotype) (indirect). PMID 8033212
- CDKN1B down-regulates Proliferation (phenotype) (indirect). PMID 22343731
- CDKN1B down-regulates CDK1 by binding. PMID 15340381
- CDKN1B down-regulates CDK2 by binding; target in CyclinE/CDK2. PMID 17409098
- CDKN1B down-regulates the activity of CyclinE/CDK2 (complex) by binding. PMID 17409098